Organisms with evidence: Saccharomyces cerevisiae, Aspergillus nidulans, Arabidopsis thaliana, Enterobacter cloacae, Pantoea agglomerans
Source: MetaCyc

Steps:
1. L-tryptophan + 3-phenyl-2-oxopropanoate <=> (indol-3-yl)pyruvate + L-phenylalanine (EC 2.6.1.28)
   enzyme: L-tryptophan:phenylpyruvate aminotransferase [Saccharomyces cerevisiae], encoded by ARO9 (YHR137W)
   enzyme: L-tryptophan:phenylpyruvate aminotransferase [Emericella nidulans], encoded by tdiD (AN8516)
2. L-tryptophan + 2-oxoglutarate <=> (indol-3-yl)pyruvate + L-glutamate (EC 2.6.1.1, 2.6.1.27)
   enzyme: L-tryptophan transaminase, gene not recorded (protein L-aromatic amino acid transaminase); cofactors: pyridoxal 5'-phosphate
   enzyme: L-tryptophan aminotransferase, gene not recorded; cofactors: pyridoxal 5'-phosphate
   enzyme: L-tryptophan aminotransferase, gene not recorded (protein aromatic amino acid aminotransferase subunit); inhibited by (indol-3-yl)pyruvate (competitive)
   enzyme: L-tryptophan:2-oxoglutarate aminotransferase [Arabidopsis thaliana], encoded by TAA1 (At1g70560); cofactors: pyridoxal 5'-phosphate; located in cytoplasm
   enzyme: L-tryptophan transaminase, gene not recorded
   enzyme: L-tryptophan:2-oxoglutarate aminotransferase [Saccharomyces cerevisiae], encoded by ARO8 (YGL202W); cofactors: pyridoxal 5'-phosphate
3. H+ + (indol-3-yl)pyruvate => CO2 + (indol-3-yl)acetaldehyde (EC 4.1.1.74)
   enzyme: indole-3-pyruvate carboxy-lyase [Saccharomyces cerevisiae], encoded by PDC5 (YLR134W), PDC6 (YGR087C)
   enzyme: 3-(indol-3-yl)pyruvate carboxy-lyase [Saccharomyces cerevisiae], encoded by ARO10 (YDR380W)
   enzyme: indolepyruvate decarboxylase, gene not recorded (protein indolepyruvate decarboxylase subunit a + indolepyruvate decarboxylase subunit b + indolepyruvate decarboxylase subunit c); cofactors: FMN, biotin, Mo2+
   enzyme: indolepyruvate decarboxylase [Enterobacter cloacae], encoded by ipdC (P23234); cofactors: Mg2+, thiamine diphosphate; inhibited by 3-phenyl-2-oxopropanoate (competitive), 2-oxoglutarate (competitive), pyruvate (competitive)
   enzyme: (indol-3-yl)pyruvate decarboxylase [Saccharomyces cerevisiae], encoded by PDC1 (YLR044C)
   enzyme: indolepyruvate decarboxylase [Pantoea agglomerans], encoded by ipdC (P71323); cofactors: thiamine diphosphate
   follows step 1
4. H+ + NADH + (indol-3-yl)acetaldehyde => indole-3-ethanol + NAD+ (EC 1.1.1.190)
   enzyme: indole-3-ethanol dehydrogenase [Saccharomyces cerevisiae], encoded by ADH3 (YMR083W), ADH2 (YMR303C), ADH4 (YGL256W), ADH1 (YOL086C), ADH5 (YBR145W)
   enzyme: indole-3-ethanol:NAD+ oxidoreductase [Saccharomyces cerevisiae], encoded by SFA1 (YDL168W)

Genes (15): ARO9, tdiD, TAA1, ARO8, PDC5, PDC6, ARO10, ipdC, PDC1, ADH3, ADH2, SFA1, ADH4, ADH1, ADH5

This is the pathway L-tryptophan degradation VIII (to tryptophol)

Identifier: PWY-5081
Synonyms: Ehrlich pathway
Pathway class: L-tryptophan Degradation
Expected taxonomic range: Fungi
